Mir466e (MGI:MGI:3719617)
Organism: Mus musculus
Type: Gene Ontology causal activity model

Annotated activities:
- Mir466e acts causally upstream of or within regulation of gene expression [direct assay: PMID 20708584]